Canonical Hedgehog signaling
Epithelial-mesenchymal transition, the tumor microenvironment, and metastatic behavior of epithelial malignancies. Lindsay J Talbot, et al. Int J Biochem Mol Biol. 2012;3(2):117-136. PMC3388731, F5

Canonical Hedgehog signaling. Reproduced with permission from Prasad CP, The Hedgehog Signaling Pathway in Breast Cancer. CML Breast Cancer 2012; 22.

Automatic matches of the figure's words to Homo sapiens gene names (unchecked): PTCH1, SMO, CCND1, MYC
